Reaction: acetyl-CoA + CO2 + Reduced-ferredoxins = pyruvate + Oxidized-ferredoxins + CoA
Not balanced or not checked.
Compounds:
- acetyl-CoA (MNXM1104266; chebi:57288), C23H34N7O17P3S, charge -4, SMILES CC(=O)SCCNC(=O)CCNC(=O)[C@H](O)C(C)(C)COP(=O)([O-])OP(=O)([O-])OC[C@H]1O[C@@H](N2C=NC3=C2N=CN=C3N)[C@H](O)[C@@H]1OP(=O)([O-])[O-]
- CO2 (MNXM13; chebi:16526), CO2, charge 0, SMILES O=C=O
- Reduced-ferredoxins (MNXM681091; seedM:cpd28082), Fe2S2*8, charge 5, SMILES [*][*][Fe+2]1([*][*])S[Fe+3]([*][*])([*][*])S1
- pyruvate (MNXM23; chebi:15361), C3H3O3, charge -1, SMILES CC(=O)C(=O)[O-]
- Oxidized-ferredoxins (MNXM588581; seedM:cpd27757), Fe2S2*8, charge 6, SMILES [*][*][Fe+3]1([*][*])S[Fe+3]([*][*])([*][*])S1
- CoA (MNXM727276; chebi:57287), C21H32N7O16P3S, charge -4, SMILES CC(C)(COP(=O)([O-])OP(=O)([O-])OC[C@H]1O[C@@H](N2C=NC3=C2N=CN=C3N)[C@H](O)[C@@H]1OP(=O)([O-])[O-])[C@@H](O)C(=O)NCCC(=O)NCCS

The same reaction in each source database:
- ModelSEED: CoA + Pyruvate + Oxidized-ferredoxins = CO2 + Acetyl-CoA + H+ + Reduced-ferredoxins

Names: pyruvate oxidoreductase; PYRUFLAVREDUCT-RXN.c; pyruvate synthase; pyruvate synthetase; pyruvate:ferredoxin 2-oxidoreductase (CoA-acetylating); pyruvate:ferredoxin oxidoreductase; pyruvic-ferredoxin oxidoreductase
EC numbers: 1.2.7.1 (pyruvate synthase)
Source identifiers: ModelSEED rxn20651
MetaNetX MNXR175677
